Tubulin beta (beta tubulin)
Signalling relations curated in SPIKE. Organism: Homo sapiens.

Family with members: TUBB1P1, TUBB1P2, TUBB7P, TUBB8, TUBB2B, TUBB4A, TUBB4B, TUBB3, TUBB, TUBB6, TUBBP5, TUBB1, TUBB2A
Member of: Microtubules (complex)